Complex: ANG-TUBB8 complex
Species: Homo sapiens
Database: CORUM
Description: Human angiogenin (hAng) is a member of the ribonuclease A superfamily and a potent inducer of neovascularization. The protein is also involved in many physiological processes, such as pregnancy, by promoting normal vascular development, as well as innate immunity by presenting antibacterial and antiviral activity. It was found to interact with the cytoplasmic tubulin TUBB8. Tubulins are major constituent of microtubules (PMID: 28777577).
Functions: vasculogenesis; RNA nuclease activity; beta-tubulin binding
Disease: hAng has been associated with amyotrophic lateral sclerosis (ALS) and Parkinson’s disease, revealing that it plays a role in neural development (PMID: 28777577).
Drugs: Thiabendazole (TBZ) specifically inhibits the human beta-tubulin TUBB8 (PMID: 34849907).
Cell line: human umbilical vein cell line EA.hy926
Purification: coimmunoprecipitation; western blot; Identification by mass spectrometry
Reference: PMID 28777577

Subunits (2):
- ANG (angiogenin): Angiogenin
- TUBB8 (tubulin beta 8 class VIII): Tubulin beta-8 chain
